Causal activity model. Organism: Danio rerio.

1. receptor ligand activity, enabled by egfl6 [author statement supported by traceable reference, mutant phenotype: PMID 27780917]
   has part: integrin binding [PMID 27780917]
   occurs in: somite [PMID 27780917]
   part of: positive regulation of cell migration involved in sprouting angiogenesis (part of regulation of sprouting angiogenesis; occurs in tip cell) [PMID 27780917]
   directly positively regulates (+) step 2 (itgb1a signaling receptor activity) [author statement supported by traceable reference, mutant phenotype: PMID 27780917, ZFIN:ZDB-PUB-161027-4]

2. signaling receptor activity, enabled by itgb1a [author statement supported by traceable reference, evidence: GO_REF:0000043, PMID 27780917]
   occurs in: endothelial cell [PMID 27780917]
   is causally upstream of or within step 5 (ERK1 and ERK2 cascade) [mutant phenotype: PMID 27780917]; step 4 (phosphatidylinositol 3-kinase/protein kinase B signal transduction) [mutant phenotype: PMID 27780917]
   is causally upstream of, negative effect (-) step 3 (dll4 Notch binding)

3. Notch binding, enabled by dll4 [biological aspect of ancestor: GO_REF:0000033]
   part of: Notch signaling pathway (part of negative regulation of vascular endothelial cell proliferation (part of negative regulation of sprouting angiogenesis)) [PMID 27780917]

4. phosphatidylinositol 3-kinase/protein kinase B signal transduction
   part of: positive regulation of vascular endothelial cell proliferation (part of positive regulation of sprouting angiogenesis) [PMID 27780917]

5. ERK1 and ERK2 cascade
   part of: positive regulation of vascular endothelial cell proliferation (part of positive regulation of sprouting angiogenesis) [PMID 27780917]

6. integrin binding, enabled by egfl6 [author statement supported by traceable reference, evidence, mutant phenotype: GO_REF:0000043, PMID 27780917]

Gene products: dll4, egfl6, itgb1a

Model: Regulation of sprouting angiogenesis via dll4, egfl6, itgb1a (D. rerio)